Ribbon synapse formation enabled by nrxn3a Drer
GO-CAM causal activity model. Organism: Danio rerio.
Gene products: nrxn3a, nrxn3b

Activities:
1. activity of nrxn3a [mutant phenotype: PMID 39254120]
   is causally upstream of or within regulation of synapse maturation [mutant phenotype: PMID 39254120]
2. activity of nrxn3b [mutant phenotype: PMID 39254120]
   is causally upstream of or within regulation of synapse maturation [mutant phenotype: PMID 39254120]